PLCG2: innate immunity interactions
Curated in InnateDB. Organism: Homo sapiens.

PLCG2 interacts with LYN (physical association). gst pull down, platelet, blood, PMID 10469124; coimmunoprecipitation, platelet, blood, PMID 10469124; affinity chromatography technology, PMID 10981967; pull down, PMID 8395016
PLCG2 physically interacts with CTTN (physical interaction). coimmunoprecipitation, platelet, blood, PMID 10469124
PLCG2 physically interacts with FCER1G (physical interaction). coimmunoprecipitation, platelet, blood, PMID 10469124
PLCG2 physically interacts with GRB2 (physical interaction). gst pull down, platelet, blood, PMID 10469124
PLCG2 physically interacts with JAK1 (physical interaction). coimmunoprecipitation, epithelial cell, lung cancer cell line, PMID 14978237
PLCG2 physically interacts with JAK2 (physical interaction). coimmunoprecipitation, epithelial cell, lung cancer cell line, PMID 14978237
PLCG2 physically interacts with MAPT (physical interaction). pull down, PMID 18467332
PLCG2 physically interacts with PLCG2 (physical interaction; PLCG2 as self). coimmunoprecipitation, platelet, blood, PMID 10469124
PLCG2 physically interacts with SYK (physical interaction). coimmunoprecipitation, myeloblast, promyelocytic leukemia cell line, PMID 16449524; gst pull down, platelet, blood, PMID 10469124
PLCG2 physically interacts with WAS (physical interaction). gst pull down, platelet, blood, PMID 10590061
Phosphorylation of PLCG2 by LYN (phosphorylation; PLCG2 as enzyme target, LYN as enzyme). in-gel kinase assay, platelet, blood, PMID 10469124